# CLOCK/BMAL1
Type: complex
Organism: Homo sapiens
Identifier: SIGNOR-C195
Members: ARNTL, CLOCK

Curated causal relations that act on it:
1. MTA1 (Metastasis-associated protein MTA1) up-regulates the activity of CLOCK/BMAL1 (complex) by binding.
  Evidence (PMID 24089055; Mus musculus): Here we provide genetic and biochemical evidence that metastasis-associated protein 1 (MTA1), a widely upregulated gene product in human cancers, is an integral component of the circadian molecular machinery.   The CLOCK-BMAL1 heterodimer activates MTA1 transcription through a conserved E-box element at its promoter. MTA1, in turn, interacts with and recruits CLOCK-BMAL1 at its own and CRY1 promoters and promotes their transcription.
2. SIRT6 (NAD-dependent protein deacylase sirtuin-6) up-regulates the activity of CLOCK/BMAL1 (complex) by binding.
  Evidence (PMID 25083875; Homo sapiens, HEK-293 cell): SIRT6 is involved in circadian control of gene expression and metabolism. SIRT6 Interacts with CLOCK:BMAL1 and Controls Their Chromatin Recruitment. SIRT6 physically interacts with CLOCK and BMAL1, individually or together, as shown by coimmunoprecipitation (co-IP) (Figures 4A and 4B). SIRT6 directs chromatin recruitment of CLOCK:BMAL1 and SREBP1.
3. RAI1 (Retinoic acid-induced protein 1) increases the expression of CLOCK/BMAL1 (complex) by transcriptional regulation (indirect).
  Evidence (PMID 22578325; Mus musculus, hypothalamus): Data further show that haploinsufficiency of RAI1 and Rai1 in SMS fibroblasts and the mouse hypothalamus, respectively, results in the transcriptional dysregulation of the circadian clock and causes altered expression and regulation of multiple circadian genes, including PER2, PER3, CRY1, BMAL1, and others.
4. NAMPT (Nicotinamide phosphoribosyltransferase) down-regulates CLOCK/BMAL1 (complex) (indirect).
  Evidence (PMID 19299583): Using Per2:luciferase transcriptional reporter assays in HEK293 cells (Fig. 2C-E; S2), we show that inhibition of NAMPT by FK866 led to a significant increase in the CLOCK:BMAL1-driven transcription of the Per2:luciferase reporter (Fig. 2C), indicating that reduced NAMPT-mediated NAD+ biosynthesis released CLOCK:BMAL1 from the SIRT1-dependent suppression.
5. CRY1 (Cryptochrome-1) down-regulates the activity of CLOCK/BMAL1 (complex) by binding.
  Evidence (PMID 20817722; Homo sapiens): The mammalian clock is regulated at the cellular level by a transcriptional/translational feedback loop. BMAL1/clock (or NPAS2) heterodimers activate the expression of the period (PER) and cryptochrome (CRY) genes acting as transcription factors directed to the PER and CRY promoters via E-box elements. PER and CRY proteins form heterodimers and suppress the activity of the BMAL1/clock (or NPAS2) completing the feedback loop.
6. CRY2 (Cryptochrome-2) down-regulates the activity of CLOCK/BMAL1 (complex) by binding.
  Evidence (PMID 20817722; Homo sapiens): The mammalian clock is regulated at the cellular level by a transcriptional/translational feedback loop. BMAL1/clock (or NPAS2) heterodimers activate the expression of the period (PER) and cryptochrome (CRY) genes acting as transcription factors directed to the PER and CRY promoters via E-box elements. PER and CRY proteins form heterodimers and suppress the activity of the BMAL1/clock (or NPAS2) completing the feedback loop.
7. PER1 (Period circadian protein homolog 1) down-regulates the activity of CLOCK/BMAL1 (complex) by binding.
  Evidence (PMID 20817722; Homo sapiens): The mammalian clock is regulated at the cellular level by a transcriptional/translational feedback loop. BMAL1/clock (or NPAS2) heterodimers activate the expression of the period (PER) and cryptochrome (CRY) genes acting as transcription factors directed to the PER and CRY promoters via E-box elements. PER and CRY proteins form heterodimers and suppress the activity of the BMAL1/clock (or NPAS2) completing the feedback loop.
8. PER2 (Period circadian protein homolog 2) down-regulates the activity of CLOCK/BMAL1 (complex) by binding.
  Evidence (PMID 20817722; Homo sapiens): The mammalian clock is regulated at the cellular level by a transcriptional/translational feedback loop. BMAL1/clock (or NPAS2) heterodimers activate the expression of the period (PER) and cryptochrome (CRY) genes acting as transcription factors directed to the PER and CRY promoters via E-box elements. PER and CRY proteins form heterodimers and suppress the activity of the BMAL1/clock (or NPAS2) completing the feedback loop.
9. SIRT1 (NAD-dependent protein deacetylase sirtuin-1) down-regulates the activity of CLOCK/BMAL1 (complex) by binding.
  Evidence (PMID 19299583): Using Per2:luciferase transcriptional reporter assays in HEK293 cells (Fig. 2C-E; S2), we show that inhibition of NAMPT by FK866 led to a significant increase in the CLOCK:BMAL1-driven transcription of the Per2:luciferase reporter (Fig. 2C), indicating that reduced NAMPT-mediated NAD+ biosynthesis released CLOCK:BMAL1 from the SIRT1-dependent suppression.
10. ARNTL (Basic helix-loop-helix ARNT-like protein 1) is a component of CLOCK/BMAL1 (complex).
  Evidence (PMID 22653727; in vitro): Crystal structure of the heterodimeric CLOCK:BMAL1 transcriptional activator complex The structure of the CLOCK:BMAL1 complex is a starting point for understanding at an atomic level the mechanism driving the mammalian circadian clock.
11. CLOCK (Circadian locomoter output cycles protein kaput) is a component of CLOCK/BMAL1 (complex).
  Evidence (PMID 22653727; in vitro): Crystal structure of the heterodimeric CLOCK:BMAL1 transcriptional activator complex The structure of the CLOCK:BMAL1 complex is a starting point for understanding at an atomic level the mechanism driving the mammalian circadian clock.